# D-arabinitol 4-dehydrogenase
EC 1.1.1.11
Class: Oxidoreductases > Acting on the CH-OH group of donors > With NAD+ or NADP+ as acceptor
Systematic name: D-arabinitol:NAD+ 4-oxidoreductase
Also called: D-arabitol dehydrogenase; arabitol dehydrogenase

## Reaction
- D-arabinitol + NAD+ = D-xylulose + NADH + H+

## Reactions in KEGG
- Mannitol + NAD+ <=> D-Fructose + NADH + H+ (R00868)
- D-Arabitol + NAD+ <=> D-Xylulose + NADH + H+ (R05604)

## Substrates
- D-arabinitol; NAD+

## Products
- D-xylulose; NADH; H+

## Pathways
- Pentose and glucuronate interconversions (map00040)
- Fructose and mannose metabolism (map00051)
- Metabolic pathways (map01100)

## Orthologs
- D-arabinitol 4-dehydrogenase (dalD, K00007)

## History
- EC 1.1.1.11 created 1961

## References
- LIN EC. An inducible D-arabitol dehydrogenase from Aerobacter aerogenes. J Biol Chem 236:31-6 (1961) PMID:13762204
- WOOD WA et al. Rihitol and D-arabitol utilization by Aerobacter aerogenes. J Biol Chem 236:2190-5 (1961) PMID:13786517
